Type: protein
Organism: Homo sapiens

Curated causal relations that act on it:
H4C1 (Histone H4) up-regulates the activity of [this protein] by relocalization; regulator modified by acetylation:Lys21.
  Evidence (PMID 12776177; Homo sapiens): Thus, the TIP60 HAT complex is recruited to MYC-target genes and, probably with other other HATs, contributes to histone acetylation in response to mitogenic signals.

BRD7 (Bromodomain-containing protein 7) increases the expression of [this protein] by transcriptional regulation (indirect).
  Evidence (PMID 12600283; Homo sapiens, nasopharyngeal carcinoma cell): BRD7 protein could respectively interact with proteins, [this protein] and BRD3, and BRD7 could up-regulate the expression levels of [this protein] and BRD3 genes in mRNA level to some extent.

HDAC11 (Histone deacetylase 11) down-regulates the activity of [this protein] by binding.
  Evidence (PMID 30089714; Homo sapiens, HEK-293 cell): Ex vivo and cell-based assays revealed that HDAC11 catalytic activity suppresses the BAT transcriptional program, in both the basal state and in response to β-adrenergic receptor signaling, through a mechanism that is dependent on physical association with [this protein], a bromodomain and extraterminal (BET) acetyl-histone-binding protein.

2-[(4S)-6-(4-chlorophenyl)-8-methoxy-1-methyl-4H-[1,2,4]triazolo[4,3-a][1,4]benzodiazepin-4-yl]-N-ethylacetamide (chemical) down-regulates the activity of [this protein] by chemical inhibition.
  Evidence (PMID 24015967; in vitro): This paper describes the discovery and structure-activity relationships (SAR) of potent benzodiazepine inhibitors that disrupt the function of the BET family of bromodomains ([this protein], BRD3, and BRD4). This work has yielded a potent, selective compound I-BET762 that is now under evaluation

2-[(9S)-7-(4-Chlorophenyl)-4,5,13-trimethyl-3-thia-1,8,11,12-tetrazatricyclo[8.3.0.02,6]trideca-2(6),4,7,10,12-pentaen-9-yl]-N-[8-[[2-[2-(2,6-dioxopiperidin-3-yl)-1,3-dioxoisoindol-4-yl]oxyacetyl]amino]octyl]acetamide (chemical) down-regulates the quantity of [this protein] by chemical inhibition.
  Evidence (PMID 29764999; Homo sapiens): DBET6 induces efficient degradation of BET proteins and inhibits the proliferation of GBM cells

CID 132010322 (chemical) down-regulates the activity of [this protein] by chemical inhibition.
  Evidence (PMID 31969702; Homo sapiens): ABBV-744 potently inhibited the BD2 domain of BET family proteins with more than 290× selectivity relative to the BD1 domains of [this protein], BRD3 and BRD4

JQ1 (chemical) down-regulates the activity of [this protein] by chemical inhibition.
  Evidence (PMID 20871596; in vitro): Enantiomerically pure (+)-JQ1 bound with a Kd of about 50 nM and 90 nM to the first and second bromodomains of BRD4, respectively (Fig. 1c, Supplementary Table 3). Comparable binding to both domains of BRD3 was observed, whereas the first bromodomains of BRDT and [this protein] revealed about 3-fold weaker binding. Here, we present a first, thoroughly characterized inhibitor of the BET-family of bromodomains.

Tert-butyl 2-[(9S)-7-(4-chlorophenyl)-4,5,13-trimethyl-3-thia-1,8,11,12-tetrazatricyclo[8.3.0.02,6]trideca-2(6),4,7,10,12-pentaen-9-yl]acetate (chemical) down-regulates the activity of [this protein] by chemical inhibition.
  Evidence (PMID 30080437; Homo sapiens): Through the integrative analyses of ChIP-seq and CAGE data, we elucidate the involvement of [this protein] in gene regulation upon BET inhibition by JQ1 in H23 cells.

Regulated entity: BRD2
Identifier: P25440
Protein name: Bromodomain-containing protein 2